bisbenzimide ethoxide trihydrochloride
Capra hircus, Comparative Toxicogenomics Database, MeSH C017807

Interactions in context:
- 2-methyl-2H-pyrazole-3-carboxylic acid (2-methyl-4-o-tolylazophenyl)amide inhibits the reaction [prochloraz promotes the reaction [ABCG2 protein results in increased transport of bisbenzimide ethoxide trihydrochloride]] (PMID 24389113)
- 2-methyl-2H-pyrazole-3-carboxylic acid (2-methyl-4-o-tolylazophenyl)amide inhibits the reaction [Tetrachlorodibenzodioxin promotes the reaction [ABCG2 protein results in increased transport of bisbenzimide ethoxide trihydrochloride]] (PMID 24389113)
- 3-(6-isobutyl-9-methoxy-1,4-dioxo-1,2,3,4,6,7,12,12a-octahydropyrazino(1',2'-1,6)pyrido(3,4-b)indol-3-yl)propionic acid tert-butyl ester inhibits the reaction [ABCG2 protein results in increased transport of bisbenzimide ethoxide trihydrochloride] (PMID 24389113)
- 3-(6-isobutyl-9-methoxy-1,4-dioxo-1,2,3,4,6,7,12,12a-octahydropyrazino(1',2'-1,6)pyrido(3,4-b)indol-3-yl)propionic acid tert-butyl ester inhibits the reaction [prochloraz promotes the reaction [ABCG2 protein results in increased transport of bisbenzimide ethoxide trihydrochloride]] (PMID 24389113)
- 3-(6-isobutyl-9-methoxy-1,4-dioxo-1,2,3,4,6,7,12,12a-octahydropyrazino(1',2'-1,6)pyrido(3,4-b)indol-3-yl)propionic acid tert-butyl ester inhibits the reaction [Tetrachlorodibenzodioxin promotes the reaction [ABCG2 protein results in increased transport of bisbenzimide ethoxide trihydrochloride]] (PMID 24389113)
- ABCG2 protein results in increased transport of bisbenzimide ethoxide trihydrochloride (PMID 24389113)
- albendazole sulfoxide inhibits the reaction [ABCG2 protein results in increased transport of bisbenzimide ethoxide trihydrochloride] (PMID 24389113)
- monepantel inhibits the reaction [ABCG2 protein results in increased transport of bisbenzimide ethoxide trihydrochloride] (PMID 24389113)
- monepantel sulfone inhibits the reaction [ABCG2 protein results in increased transport of bisbenzimide ethoxide trihydrochloride] (PMID 24389113)
- prochloraz promotes the reaction [ABCG2 protein results in increased transport of bisbenzimide ethoxide trihydrochloride] (PMID 24389113)
- salicylamide inhibits the reaction [prochloraz promotes the reaction [ABCG2 protein results in increased transport of bisbenzimide ethoxide trihydrochloride]] (PMID 24389113)
- salicylamide inhibits the reaction [Tetrachlorodibenzodioxin promotes the reaction [ABCG2 protein results in increased transport of bisbenzimide ethoxide trihydrochloride]] (PMID 24389113)
- Tetrachlorodibenzodioxin promotes the reaction [ABCG2 protein results in increased transport of bisbenzimide ethoxide trihydrochloride] (PMID 24389113)
- triclabendazole sulfoxide inhibits the reaction [ABCG2 protein results in increased transport of bisbenzimide ethoxide trihydrochloride] (PMID 24389113)
